Organism: Rattus norvegicus
Source: PhosphoSitePlus regulatory sites

Modified sites with a known effect (2):
- T184 phosphorylation: GTACDIQtHMTNNKG | domain PK_Tyr_Ser-Thr | function: enzymatic activity, induced | process: cell cycle regulation; autophagy, induced; cell motility, induced; cell growth, induced | PMID 35078016
- T187 phosphorylation: CDIQTHMtNNKGSAA | domain PK_Tyr_Ser-Thr | function: enzymatic activity, induced | process: cell cycle regulation; autophagy, induced; cell motility, induced; cell growth, induced | PMID 35078016

Protein: Map3k7 (mitogen activated protein kinase kinase kinase 7)
Protein type: EC 2.7.11.25; KINASE; Kinase, protein; Protein kinase, Ser/Thr (non-receptor); Protein kinase, TKL
UniProt: P0C8E4
